# 3'-Phosphoadenylyl selenate + NADPH <=> Adenosine 3',5'-bisphosphate + Selenite + NADP+ + H+
KEGG reaction R04940

Equation:
3'-Phosphoadenylyl selenate + NADPH <=> Adenosine 3',5'-bisphosphate + Selenite + NADP+ + H+

Compounds:
  NADPH (C00005, C21H30N7O17P3)
  NADP+ (C00006, C21H29N7O17P3)
  Adenosine 3',5'-bisphosphate (C00054, C10H15N5O10P2)
  H+ (C00080, H)
  Selenite (C05684, SeO3)
  3'-Phosphoadenylyl selenate (C05696, C10H15N5O13P2Se)

Substrate-product pairs:
  NADPH / NADP+ (RC00001)
  Adenosine 3',5'-bisphosphate / 3'-Phosphoadenylyl selenate (RC01239)
